Rheb: innate immunity interactions
Curated in InnateDB. Organism: Mus musculus.

- Eed physically associates with Rheb (physical association). coimmunoprecipitation, stem cell, embryo, PMID 24457600